Organism: Homo sapiens
Source: Surfaceome, subclasses

Members (540):
- ACE2, ACHE, AJAP1, ALCAM, ALK, AMN, ANKH, ANTXR1, ANTXR2, ANTXRL, APCDD1, APLP1, APLP2, APP, AREG, ARMH4, ASIC1, ASIC5, ASTN1, ASTN2, ATG9A, ATP6V0A2, ATRAID, ATRN, ATRNL1, BAMBI, BSG, BST2, BTC, BTLA, C11orf24, C11orf87, C14orf132, C19orf18, C1orf159, CADM4, CALY, CASD1, CATSPERD, CATSPERE, CATSPERG, CCR2, CCR5, CD163, CD163L1, CD164, CD164L2, CD19, CD2, CD244
- CD274, CD28, CD320, CD34, CD3G, CD4, CD40LG, CD44, CD46, CD47, CD48, CD5, CD52, CD58, CD6, CD7, CD70, CD74, CD79A, CD79B, CD80, CD83, CD84, CD8A, CD8B, CD8B2, CD93, CD96, CDCP1, CDHR3, CFC1, CHODL, CLCA2, CLCA4, CLDND1, CLEC14A, CLN3, CLRN1, CLRN2, CLTRN, CNNM2, CNNM3, CNNM4, CNTN1, CNTN2, CNTN3, CNTN4, CNTN5, CNTN6, CR1
- CR2, CRIM1, CRIPTO, CRLF2, CSF1, CSPG4, CSPG5, CTLA4, CTNS, CUZD1, CX3CL1, DAG1, DAGLA, DAGLB, DCBLD1, DCBLD2, DCSTAMP, DISP1, DISP2, DISP3, DNER, DPP10, DPP6, DUOXA1, DYNAP, EDA, EFNA1, EFNA2, EFNA3, EFNA4, EFNA5, ELAPOR1, ELAPOR2, EMB, EMCN, ENG, ENTREP3, EPCAM, EPGN, EQTN, EREG, ERMP1, ESAM, ESYT3, EVA1C, EVC2, EVI2A, EVI2B, F3, FAIM2
- FAM171A1, FAM171A2, FAM171B, FAM174A, FAM174B, FAM187B, FASLG, FCAR, FCRL4, FCRL5, FGFRL1, FLT3LG, FLVCR1, FLVCR2, FNDC4, FNDC5, FNDC9, FOLR1, FOLR2, FRAS1, FREM2, FRRS1, GCGR, GDPD2, GDPD5, GFRA3, GFRAL, GGT1, GGT3P, GGT7, GINM1, GLIPR1, GLMP, GP2, GP6, GPC4, GPC6, GPM6A, GPM6B, GPNMB, GPR108, GPR137, GPR137B, GPR137C, GPR149, GPR155, GPR160, GPR180, GPR32P1, GRAMD1B
- GSG1, GSG1L, GSG1L2, GYPA, GYPC, HAVCR1, HAVCR2, HBEGF, HEG1, HEPACAM, HEPACAM2, HEPH, HEPHL1, HFE, HIDE1, HJV, HLA-DQB2, HM13, ICAM1, ICAM2, ICAM4, ICAM5, ICOS, IGF2R, IGFLR1, IL27RA, ILDR1, IMPG2, IRAG1, ITFG1, IZUMO1, IZUMO1R, IZUMO3, JAM3, KCT2, KIAA0319, KIAA1549L, KITLG, KREMEN1, KREMEN2, LAG3, LAIR1, LAMP5, LDLRAD3, LDLRAD4, LMAN2, LMAN2L, LMBR1, LMBR1L, LMBRD1
- LMBRD2, LRRN4CL, LSAMP, LSMEM1, LY6D, LY6E, LY6G6C, LY6G6D, LY6G6F, LY6K, LY9, LYNX1, LYPD1, LYPD3, LYPD5, LYPD6B, LYPD8, LYSMD3, LYVE1, M6PR, MAMDC4, MANSC4, MCAM, MDGA1, MDGA2, MEGF8, MEGF9, MFAP3, MFAP3L, MFRP, MFSD11, MFSD12, MFSD2A, MFSD2B, MFSD4A, MFSD4B, MFSD5, MFSD6, MFSD6L, MOG, MOSMO, MPEG1, MPIG6B, MR1, MUC1, MUC12, MUC13, MUC15, MUC16, MUC17
- MUC21, MUC3A, MUC3B, MUC4, MUCL3, MXRA8, MYADML2, NALCN, NCMAP, NCR3LG1, NCSTN, NEGR1, NEMP1, NETO1, NETO2, NFAM1, NPC1, NPC1L1, NPHS1, NPTN, NRG1, NRG2, NRG4, NTM, NUP210, NUP210L, OPALIN, OPCML, OR5AK3P, OSTM1, OTOP1, OTOP2, PANX1, PANX2, PARM1, PCDHAC2, PCDHGA11, PCDHGA4, PCDHGC4, PCDHGC5, PCNX1, PCNX2, PCSK5, PDCD1, PDCD1LG2, PECAM1, PGAP1, PGAP6, PI16, PIEZO1
- PIEZO2, PIGO, PIGT, PIK3IP1, PILRA, PILRB, PKHD1, PKHD1L1, PLB1, PLD5, PLP1, PLVAP, PLXDC1, PLXDC2, PMEL, PMEPA1, PODXL, PODXL2, POPDC1, PRIMA1, PRND, PRNP, PROCR, PROM1, PROM2, PRRT3, PRSS8, PSCA, PSEN1, PSEN2, PTCHD1, PTCHD3, PTCHD4, PTGFRN, PTTG1IP, RELL1, RHBDF2, RNF128, RNF13, RNF130, RNF149, RNF150, RNF167, RNF43, RPRM, RPRML, SCAP, SCARA5, SCART1, SCNN1A
- SCNN1B, SCNN1D, SCNN1G, SECTM1, SELPLG, SEZ6, SEZ6L2, SHISA4, SHISA8, SHISA9, SHISAL1, SIDT1, SIDT2, SIGLEC1, SIGLECL1, SIT1, SLAMF1, SLAMF6, SLAMF7, SLAMF8, SLAMF9, SLC15A5, SLC47A1, SLC49A3, SLC49A4, SLC51A, SLC51B, SLC66A1, SLURP2, SPACA1, SPINT2, SPN, SPPL2A, SPPL2B, SPPL2C, SSPN, SSR1, STIM1, STIMATE, SUCO, SUSD1, SUSD2, SUSD3, SUSD4, SUSD5, SUSD6, TACSTD2, TARM1, TCIRG1, TCTN3
- TECTA, TGFA, TGFBR3, TGOLN2, THBD, THSD1, THSD7A, THSD7B, TIMD4, TM7SF3, TMC7, TMCO3, TMEFF1, TMEFF2, TMEM106A, TMEM106B, TMEM108, TMEM114, TMEM116, TMEM123, TMEM140, TMEM145, TMEM150A, TMEM150B, TMEM154, TMEM158, TMEM161A, TMEM171, TMEM178A, TMEM179B, TMEM182, TMEM184A, TMEM204, TMEM213, TMEM217, TMEM219, TMEM225, TMEM231, TMEM245, TMEM25, TMEM255A, TMEM255B, TMEM26, TMEM62, TMEM67, TMEM87A, TMEM87B, TMEM8B, TMEM9, TMEM95
- TMEM9B, TMIGD1, TMIGD2, TMX4, TNFSF11, TNFSF13B, TNFSF15, TNFSF18, TNFSF4, TNFSF8, TP53I13, TPRA1, TPSG1, TRABD2A, TRABD2B, TRAT1, TXNDC15, TYRP1, UBAC2, UMOD, UMODL1, UNC93A, UNC93B1, UPK2, USH2A, VCAM1, VNN1, VNN2, VSIG10, VSIR, VSTM4, VSTM5, ZAN, ZFYVE27, ZNRF4, ZP1, ZP2, ZP3, ZP4, ZPLD1

Category: Unclassified